S-phenyl-N-acetylcysteine
Rattus norvegicus, Comparative Toxicogenomics Database, MeSH C053003

Effects on cell and tissue processes:
- [Tobacco Smoke Pollution results in increased xenobiotic metabolic process] which results in increased abundance of S-phenyl-N-acetylcysteine, in Urine (PMID 27793746, 27818348)
